1-octadecanoyl-sn-glycero-3-phospho-(1'-sn-glycerol) + (5Z,8Z,11Z,14Z)-eicosatetraenoyl-CoA = 1-octadecanoyl-2-(5Z,8Z,11Z,14Z-eicosatetraenoyl)-sn-glycero-3-phospho-(1'-sn-glycerol) + CoA
Rhea reaction RHEA:37779

Participants:
- 1-octadecanoyl-sn-glycero-3-phospho-(1'-sn-glycerol) [1-octadecanoyl-sn-glycero-3-phospho-(1'-sn-glycerol)(1−)]: CHEBI:72827; formula C24H48O9P, charge -1; SMILES CCCCCCCCCCCCCCCCCC(=O)OC[C@@H](O)COP(=O)([O-])OC[C@@H](O)CO
- (5Z,8Z,11Z,14Z)-eicosatetraenoyl-CoA [arachidonoyl-CoA(4−)]: CHEBI:57368; formula C41H62N7O17P3S, charge -4; SMILES CCCCC/C=C\C/C=C\C/C=C\C/C=C\CCCC(=O)SCCNC(=O)CCNC(=O)[C@H](O)C(C)(C)COP(=O)([O-])OP(=O)([O-])OC[C@H]1O[C@@H](n2cnc3c(N)ncnc32)[C@H](O)[C@@H]1OP(=O)([O-])[O-]
- 1-octadecanoyl-2-(5Z,8Z,11Z,14Z-eicosatetraenoyl)-sn-glycero-3-phospho-(1'-sn-glycerol) [1-stearoyl-2-arachidonoyl-sn-glycero-3-phospho-(1'-sn-glycerol)(1−)]: CHEBI:75266; formula C44H78O10P, charge -1; SMILES CCCCC/C=C\C/C=C\C/C=C\C/C=C\CCCC(=O)O[C@H](COC(=O)CCCCCCCCCCCCCCCCC)COP(=O)([O-])OC[C@@H](O)CO
- CoA [coenzyme A(4−)]: CHEBI:57287; formula C21H32N7O16P3S, charge -4; SMILES CC(C)(COP(=O)([O-])OP(=O)([O-])OC[C@H]1O[C@@H](n2cnc3c(N)ncnc32)[C@H](O)[C@@H]1OP(=O)([O-])[O-])[C@@H](O)C(=O)NCCC(=O)NCCS
Reaction SMILES (left to right): CCCCCCCCCCCCCCCCCC(=O)OC[C@@H](O)COP(=O)([O-])OC[C@@H](O)CO.CCCCC/C=C\C/C=C\C/C=C\C/C=C\CCCC(=O)SCCNC(=O)CCNC(=O)[C@H](O)C(C)(C)COP(=O)([O-])OP(=O)([O-])OC[C@H]1O[C@@H](N2C=NC3=C2N=CN=C3N)[C@H](O)[C@@H]1OP(=O)([O-])[O-]>>CCCCC/C=C\C/C=C\C/C=C\C/C=C\CCCC(=O)O[C@H](COC(=O)CCCCCCCCCCCCCCCCC)COP(=O)([O-])OC[C@@H](O)CO.CC(C)(COP(=O)([O-])OP(=O)([O-])OC[C@H]1O[C@@H](N2C=NC3=C2N=CN=C3N)[C@H](O)[C@@H]1OP(=O)([O-])[O-])[C@@H](O)C(=O)NCCC(=O)NCCS
Status: approved, chemically balanced.
Specific form of: 1-acyl-sn-glycero-3-phospho-(1'-sn-glycerol) + an acyl-CoA = a 1,2-diacyl-sn-glycero-3-phospho-(1'-sn-glycerol) + CoA (RHEA:33203)

Enzymes curated in Swiss-Prot (2 proteins, 2 organisms):
- Homo sapiens (Human): LPCAT4, Lysophospholipid acyltransferase LPCAT4 (Q643R3; physiological direction left-to-right; experimental; PMID:18458083)
- Mus musculus (Mouse): Lpcat4, Lysophospholipid acyltransferase LPCAT4 (Q6NVG1; physiological direction left-to-right; by similarity)

Literature: PMID:18458083
